MNXR106026: Major Facilitator(MFS)

Reaction: propanoate [side 1] + (R)-3-hydroxybutanoate [side 2] = propanoate [side 2] + (R)-3-hydroxybutanoate [side 1]
Mass and charge balanced. Transport between compartments.
EC numbers: 2.A.1.13.1

The same reaction in each source database:
- BiGG r2124 (Major Facilitator(MFS)): Propionate (n-C3:0) [cytosol] + (R)-3-Hydroxybutanoate [extracellular] = Propionate (n-C3:0) [extracellular] + (R)-3-Hydroxybutanoate [cytosol]
- VMH r2124: (R)-3-hydroxybutyrate [cytosol] + Propionate [extracellular] => Propionate [cytosol] + (R)-3-hydroxybutyrate [extracellular]
